Organism: Saccharomyces cerevisiae S288C
Source: YeastPathways SGD 22.5

Steps:
1. 5-phospho-α-D-ribose 1-diphosphate + L-glutamine + H2O <=> 5-phospho-β-D-ribosylamine + diphosphate + L-glutamate (EC 2.4.2.14)
   enzyme: phosphoribosylpyrophosphate amidotransferase, encoded by ADE4 (YMR300C); cofactors: Mg2+; inhibited by ADP (competitive), Fe2+, ITP, ATP, Co2+, Zn2+, Ca2+, GTP, AMP (allosteric); Km 5-phospho-α-D-ribose 1-diphosphate 110 µM, L-glutamine 1250 µM; evidence: experimental, PMID 6376509, 4322810
2. ATP + 5-phospho-β-D-ribosylamine + glycine => H+ + ADP + phosphate + N1-(5-phospho-β-D-ribosyl)glycinamide (EC 6.3.4.13)
   enzyme: phosphoribosylglycinamidine synthetase, encoded by ADE5,7 (YGL234W); cofactors: Mg2+, K+; inhibited by AMP (competitive); evidence: experimental, PMID 8600995
3. an N10-formyltetrahydrofolate + N1-(5-phospho-β-D-ribosyl)glycinamide <=> a tetrahydrofolate + N2-formyl-N1-(5-phospho-β-D-ribosyl)glycinamide + H+ (EC 2.1.2.2)
   enzyme: phosphoribosylglycinamide formyltransferase, encoded by ADE8 (YDR408C); evidence: experimental, PMID 4581491
4. ATP + N2-formyl-N1-(5-phospho-β-D-ribosyl)glycinamide + L-glutamine + H2O => H+ + L-glutamate + ADP + phosphate + 2-(formamido)-N1-(5-phospho-β-D-ribosyl)acetamidine (EC 6.3.5.3)
   enzyme: phosphoribosylformylglycinamidine synthetase, encoded by ADE6 (YGR061C); evidence: experimental, PMID 1743513
5. ATP + 2-(formamido)-N1-(5-phospho-β-D-ribosyl)acetamidine => H+ + ADP + phosphate + 5-amino-1-(5-phospho-β-D-ribosyl)imidazole (EC 6.3.3.1)
   enzyme: phosphoribosylformylglycinamidine cyclo-ligase, encoded by ADE5,7 (YGL234W); cofactors: Mg2+, K+; inhibited by AMP (competitive); evidence: experimental, PMID 8600995
6. 5-amino-1-(5-phospho-β-D-ribosyl)imidazole + CO2 <=> 2 H+ + 5-amino-1-(5-phospho-D-ribosyl)imidazole-4-carboxylate (EC 4.1.1.21)
   enzyme: phosphoribosylaminoimidazole carboxylase, encoded by ADE2 (YOR128C); evidence: experimental, PMID 2253890
7. ATP + 5-amino-1-(5-phospho-D-ribosyl)imidazole-4-carboxylate + L-aspartate => H+ + ADP + phosphate + 5'-phosphoribosyl-4-(N-succinocarboxamide)-5-aminoimidazole (EC 6.3.2.6)
   enzyme: phosphoribosylaminoimidazolesuccinocarboxamide synthase, encoded by ADE1 (YAR015W); cofactors: Mg2+; inhibited by 5-amino-1-(5-phospho-D-ribosyl)imidazole-4-carboxamide (competitive), UTP, 5-amino-1-(5-phospho-β-D-ribosyl)imidazole (competitive), CTP; evidence: experimental. Note: Phosphoribosylamidoimidazole-succinocarboxamide synthase catalyzes the seventh reaction in purine biosynthesis. The enzyme from yeast has been crystallized [PMID 9551557, 1420588, 2684279].
8. 5'-phosphoribosyl-4-(N-succinocarboxamide)-5-aminoimidazole => fumarate + 5-amino-1-(5-phospho-D-ribosyl)imidazole-4-carboxamide (EC 4.3.2.2)
   enzyme: 5'-phosphoribosyl-4-(N-succinocarboxamide)-5-aminoimidazole lyase, encoded by ADE13 (YLR359W); evidence: experimental
9. an N10-formyltetrahydrofolate + 5-amino-1-(5-phospho-D-ribosyl)imidazole-4-carboxamide => a tetrahydrofolate + 5-formamido-1-(5-phospho-D-ribosyl)-imidazole-4-carboxamide (EC 2.1.2.3)
   enzyme: phosphoribosylaminoimidazolecarboxamide formyltransferase, encoded by ADE17 (YMR120C), ADE16 (YLR028C); evidence: experimental, PMID 10877846
10. 5-formamido-1-(5-phospho-D-ribosyl)-imidazole-4-carboxamide => IMP + H2O (EC 3.5.4.10)
   enzyme: inosine monophosphate cyclohydrolase, encoded by ADE17 (YMR120C), ADE16 (YLR028C); evidence: experimental, PMID 10877846
11. L-aspartate + IMP + GTP => 2 H+ + adenylo-succinate + phosphate + GDP (EC 6.3.4.4)
   enzyme: adenylosuccinate synthetase, encoded by ADE12 (YNL220W); cofactors: Mg2+; inhibited by ATP, GMP (competitive), chloride, Zn2+, ADP, hydroxylamine (competitive), GDP (competitive), Mn2+, AMP; evidence: experimental. Note: Adenylosuccinate synthetase catalyzes the first reaction in the synthesis of AMP [PMID 9668204, 10417315].
12. adenylo-succinate => fumarate + AMP (EC 4.3.2.2)
   enzyme: adenylosuccinate lyase, encoded by ADE13 (YLR359W); evidence: experimental
13. AMP + ATP <=> 2 ADP (EC 2.7.4.3)
   enzyme: bifunctional uridylate/adenylate kinase, encoded by URA6 (YKL024C)
   enzyme: AMP kinase, encoded by ADK1 (YDR226W); cofactors: Mg2+; Km ADP 270 µM, ATP 54 µM, AMP 58 µM; evidence: experimental, PMID 3004985, 2848829
14. ADP + a reduced thioredoxin => dADP + an oxidized thioredoxin + H2O (EC 1.17.4.1)
   enzyme: ADP reductase, encoded by RNR2 (YJL026W) + RNR4 (YGR180C) + RNR1 (YER070W); evidence: experimental, PMID 10716984
15. dADP + ATP => dATP + ADP (EC 2.7.4.6)
   enzyme: dADP kinase, encoded by YNK1 (YKL067W); evidence: experimental, PMID 1659321
16. formate + ATP + H+ => CO2 + dATP + H2O (EC 1.1.98.6)
17. H2O + NAD+ + IMP <=> XMP + NADH + H+ (EC 1.1.1.205)
   enzyme: IMP dehydrogenase, encoded by IMD4 (YML056C), IMD3 (YLR432W), IMD2 (YHR216W)
18. XMP + H2O + L-glutamine + ATP => 2 H+ + L-glutamate + GMP + diphosphate + AMP (EC 6.3.5.2)
   enzyme: GMP synthase, encoded by GUA1 (YMR217W); evidence: experimental, PMID 8112582
19. GMP + ATP <=> GDP + ADP (EC 2.7.4.8)
   enzyme: GMP kinase, encoded by GUK1 (YDR454C); cofactors: Mg2+; Km GDP 97 µM, ADP 17 µM, GMP 91 µM, ATP 200 µM; evidence: experimental, PMID 6118179, 1334480, 8910414
20. GDP + ATP => GTP + ADP (EC 2.7.4.6)
   enzyme: GDP kinase, encoded by YNK1 (YKL067W); evidence: experimental, PMID 1659321
21. GDP + a reduced thioredoxin => dGDP + an oxidized thioredoxin + H2O (EC 1.17.4.1)
   enzyme: GDP reductase, encoded by RNR2 (YJL026W) + RNR4 (YGR180C) + RNR1 (YER070W); evidence: experimental, PMID 10716984
22. dGDP + ATP => dGTP + ADP (EC 2.7.4.6)
   enzyme: dGDP kinase, encoded by YNK1 (YKL067W); Km dGDP 250 µM; evidence: experimental, PMID 1659321
23. formate + GTP + H+ => dGTP + CO2 + H2O (EC 1.1.98.6)

Genes (26): ADE4, ADE57, ADE8, ADE6, ADE2, ADE1, ADE13, ADE17, ADE16, ADE12, URA6, ADK1, RNR2, RNR4, RNR1, YNK1, IMD4, IMD3, IMD2, GUA1, GUK1, ADK2, RNR3, TRX1, TRX2, TRX3

The pathway described above is: superpathway of purine nucleotides de novo biosynthesis II

Identifier: DENOVOPURINE2-PWY
Pathway class: Purine Nucleotide De Novo Biosynthesis
Part of: superpathway of histidine, purine, and pyrimidine biosynthesis
Sub-pathways: superpathway of guanosine nucleotides de novo biosynthesis II; superpathway of adenosine nucleotides de novo biosynthesis II; inosine-5'-phosphate biosynthesis I; 5-aminoimidazole ribonucleotide biosynthesis II
Linked pathways: glycine -> glycine biosynthesis I; L-aspartate -> L-aspartate biosynthesis
